Lymphangiogenic growth factors and their receptors expressed by lymphatic endothelium
Lymphangiogenesis: A new player in cancer progression. Masayuki Nagahashi, et al. World J Gastroenterol. 2010 Aug 28;16(32):4003-4012. PMC2928453, F1

Lymphangiogenic growth factors and their receptors expressed by lymphatic endothelium. Vascular endothelial growth factor (VEGF) receptor (VEGFR)-3 is a member of the fms-like tyrosine kinase family and specifically binds VEGF-C and VEGF-D, but not VEGF-A. Recent studies also indicate an important role for the VEGF-A/VEGFR-2 signaling pathway in lymphangiogenesis.

Text mining of the figure suggests these Homo sapiens genes: VEGFD, VEGFA, VEGFC, KDR, FLT4
